Salb-GEM: Isoquinoline alkaloid biosynthesis
Organism: Streptomyces albus J1074
1 reaction and 1 gene.
The model file names no subsystems; reactions are grouped by the subsystem or pathway that their identifiers have in BiGG, VMH, KEGG or MetaCyc, so a group may be only a fragment of its pathway.

- H2O + O2 + Dopamine ⇌ Hydrogen peroxide + Ammonium + 3,4-Dihydroxyphenylacetaldehyde in the cytoplasm. 4-(2-Aminoethyl)-1,2-benzenediol:oxygen oxidoreductase(deaminating)(flavin-containing) (EC 1.4.3.21, 1.4.3.4, 1.4.9.2), encoded by XNR_5488. Additional reactions based on new genes from KEGG